Bhalla2004_CaMKII_2003 (BioModels MODEL9080747936)

Publication: PMID 15298882

Compartments: default_compartment (size 1e-18); geometry (size 1e-12)

Species
- PKC_minus_active_slash_PKC_minus_phosph_minus_neurogranin_slash_PKC_minus_phosph_minus_neurogranin_cplx [geometry]: initial 0
- PKC_minus_active_slash_PKC_minus_phosph_minus_ng_minus_CaM_slash_PKC_minus_phosph_minus_ng_minus_CaM_cplx [geometry]: initial 0
- PKA_minus_active_slash_PKA_minus_phosph_minus_I1_slash_PKA_minus_phosph_minus_I1_cplx [geometry]: initial 0
- PKA_minus_active_slash_phosph_minus_PDE_slash_phosph_minus_PDE_cplx [geometry]: initial 0
- CaM_minus_Ca4 [geometry]: initial 0
- CaMKII_slash_CaMKII [geometry]: initial 70
- CaMKII_slash_CaMKII_minus_CaM [geometry]: initial 0
- CaMKII_slash_CaMKII_minus_thr286_star__minus_CaM [geometry]: initial 0
- CaMKII_slash_CaMKII_star__star__star_ [geometry]: initial 0
- CaMKII_slash_CaMKII_minus_thr286 [geometry]: initial 0
- CaMKII_slash_CaMK_minus_thr306 [geometry]: initial 0
- CaMKII_slash_tot_CaM_CaMKII_slash_CaM_act_305_slash_CaM_act_305_cplx [geometry]: initial 0
- CaMKII_slash_tot_CaM_CaMKII_slash_CaM_act_286_slash_CaM_act_286_cplx [geometry]: initial 0
- CaMKII_slash_tot_autonomous_CaMKII_slash_auton_305_slash_auton_305_cplx [geometry]: initial 0
- CaMKII_slash_tot_autonomous_CaMKII_slash_auton_286_slash_auton_286_cplx [geometry]: initial 0
- PP1_minus_active [geometry]: initial 1.8
- PP1_minus_active_slash_Deph_minus_thr286_slash_Deph_minus_thr286_cplx [geometry]: initial 0
- PP1_minus_active_slash_Deph_minus_thr305_slash_Deph_minus_thr305_cplx [geometry]: initial 0
- PP1_minus_active_slash_Deph_minus_thr306_slash_Deph_minus_thr306_cplx [geometry]: initial 0
- PP1_minus_active_slash_Deph_minus_thr286c_slash_Deph_minus_thr286c_cplx [geometry]: initial 0
- PP1_minus_active_slash_Deph_thr286b_slash_Deph_thr286b_cplx [geometry]: initial 0
- CaM_slash_CaM [geometry]: initial 20
- CaM_slash_neurogranin_minus_CaM [geometry]: initial 0
- CaM_slash_neurogranin_star_ [geometry]: initial 0
- CaM_slash_neurogranin [geometry]: initial 10
- CaM_minus_Ca3 [geometry]: initial 0
- CaM_minus_TR2_minus_Ca2 [geometry]: initial 0
- CaM_po_Ca_pc_n_minus_CaNAB_slash_dephosph_neurogranin_slash_dephosph_neurogranin_cplx [geometry]: initial 0
- CaM_po_Ca_pc_n_minus_CaNAB_slash_dephosph_inhib1_slash_dephosph_inhib1_cplx [geometry]: initial 0
- CaM_po_Ca_pc_n_minus_CaNAB_slash_dephosph_minus_PP1_minus_I_star__slash_dephosph_minus_PP1_minus_I_star__cplx [geometry]: initial 0
- PP1_slash_I1 [geometry]: initial 1.8
- PP1_slash_I1_star_ [geometry]: initial 0.001
- PP1_slash_PP1_minus_I1_star_ [geometry]: initial 0
- PP1_slash_PP1_minus_I1 [geometry]: initial 0
- PP2A [geometry]: initial 0.12
- PP2A_slash_PP2A_minus_dephosph_minus_I1_slash_PP2A_minus_dephosph_minus_I1_cplx [geometry]: initial 0
- PP2A_slash_PP2A_minus_dephosph_minus_PP1_minus_I_star__slash_PP2A_minus_dephosph_minus_PP1_minus_I_star__cplx [geometry]: initial 0
- CaNAB_minus_Ca4 [geometry]: initial 0
- CaNAB_minus_Ca4_slash_dephosph_inhib1_noCaM_slash_dephosph_inhib1_noCaM_cplx [geometry]: initial 0
- PP2B_slash_CaNAB [geometry]: initial 1
- PP2B_slash_CaNAB_minus_Ca2 [geometry]: initial 0
- PP2B_slash_CaMCa3_minus_CaNAB [geometry]: initial 0
- PP2B_slash_CaMCa2_minus_CANAB [geometry]: initial 0
- PP2B_slash_CaMCa4_minus_CaNAB [geometry]: initial 0
- PKC_minus_active [geometry]: initial 0.09; fixed
- PKA_minus_active [geometry]: initial 0.015; fixed
- Ca [geometry]: initial 0.08; fixed
- CaMKII_slash_tot_CaM_CaMKII [geometry]: initial 0; fixed
- CaMKII_slash_tot_autonomous_CaMKII [geometry]: initial 0; fixed
- CaM_po_Ca_pc_n_minus_CaNAB [geometry]: initial 0; fixed

Reactions
1. CaMKII_slash_CaMKII_minus_bind_minus_CaM: CaM_minus_Ca4 [geometry] + CaMKII_slash_CaMKII [geometry] <=> CaMKII_slash_CaMKII_minus_CaM [geometry]
   rate = kf * CaM_minus_Ca4 * CaMKII_slash_CaMKII - kb * CaMKII_slash_CaMKII_minus_CaM
   with kf = 4.99998e-11 litre^2 10^-6 mole^-1 second^-1, kb = 5e-12 litre second^-1
   This is tricky. There is some cooperativity here arising from interactions between the subunits of the CAMKII holoenzyme. However, the stoichiometry is 1. Kb/Kf = 6e4 #/cell. Rate is fast (see Hanson et al Neuron 12 943-956 1994) so lets say kb = 10. This gives kf = 1.6667e-4 H&S AnnRev Biochem 92 give tau for dissoc as 0.2 sec at low Ca, 0.4 at high. Low Ca = 100 nM = physiol.
2. CaMKII_slash_CaMK_minus_thr286_minus_bind_minus_CaM: CaMKII_slash_CaMKII_minus_thr286 [geometry] + CaM_minus_Ca4 [geometry] <=> CaMKII_slash_CaMKII_minus_thr286_star__minus_CaM [geometry]
   rate = kf * CaMKII_slash_CaMKII_minus_thr286 * CaM_minus_Ca4 - kb * CaMKII_slash_CaMKII_minus_thr286_star__minus_CaM
   with kf = 1.0002e-09 litre^2 10^-6 mole^-1 second^-1, kb = 1e-13 litre second^-1
   Affinity is up 1000X. Time to release is about 20 sec, so the kb is OK at 0.1 This makes Kf around 1.6666e-3
3. CaMKII_slash_basal_minus_activity: CaMKII_slash_CaMKII [geometry] <=> CaMKII_slash_CaMKII_minus_thr286 [geometry]
   rate = kf * CaMKII_slash_CaMKII - kb * CaMKII_slash_CaMKII_minus_thr286
   with kf = 3e-15 litre second^-1, kb = 0 litre second^-1
   This reaction represents one of the big unknowns in CaMK-II biochemistry: what maintains the basal level of phosphorylation on thr 286 ? See Hanson and Schulman Ann Rev Biochem 1992 61:559-601, specially pg 580, for review. I have not been able to find any compelling mechanism in the literature, but fortunately the level of basal activity is well documented.
4. CaM_slash_CaM_minus_TR2_minus_bind_minus_Ca: CaM_slash_CaM [geometry] + 2 Ca [geometry] <=> CaM_minus_TR2_minus_Ca2 [geometry]
   rate = kf * CaM_slash_CaM * Ca^2 - kb * CaM_minus_TR2_minus_Ca2
   with kf = 7.2e-11 litre^3 10^-6 mole^-2 second^-1, kb = 7.2e-11 litre second^-1
   Lets use the fast rate consts here. Since the rates are so different, I am not sure whether the order is relevant. These correspond to the TR2C fragment. We use the Martin et al rates here, plus the Drabicowski binding consts. All are scaled by 3X to cell temp. kf = 2e-10 kb = 72 Stemmer & Klee: K1=.9, K2=1.1. Assume 1.0uM for both. kb/kf=3.6e11. If kb=72, kf = 2e-10 (Exactly the same !)....
5. CaM_slash_CaM_minus_TR2_minus_Ca2_minus_bind_minus_Ca: CaM_minus_TR2_minus_Ca2 [geometry] + Ca [geometry] <=> CaM_minus_Ca3 [geometry]
   rate = kf * CaM_minus_TR2_minus_Ca2 * Ca - kb * CaM_minus_Ca3
   with kf = 3.6e-12 litre^2 10^-6 mole^-1 second^-1, kb = 1e-11 litre second^-1
   K3 = 21.5, K4 = 2.8. Assuming that the K4 step happens first, we get kb/kf = 2.8 uM = 1.68e6 so kf =6e-6 assuming kb = 10
6. CaM_slash_CaM_minus_Ca3_minus_bind_minus_Ca: CaM_minus_Ca3 [geometry] + Ca [geometry] <=> CaM_minus_Ca4 [geometry]
   rate = kf * CaM_minus_Ca3 * Ca - kb * CaM_minus_Ca4
   with kf = 4.65e-13 litre^2 10^-6 mole^-1 second^-1, kb = 1e-11 litre second^-1
   Use K3 = 21.5 uM here from Stemmer and Klee table 3. kb/kf =21.5 * 6e5 so kf = 7.75e-7, kb = 10
7. CaM_slash_neurogranin_minus_bind_minus_CaM: CaM_slash_neurogranin [geometry] + CaM_slash_CaM [geometry] <=> CaM_slash_neurogranin_minus_CaM [geometry]
   rate = kf * CaM_slash_neurogranin * CaM_slash_CaM - kb * CaM_slash_neurogranin_minus_CaM
   with kf = 3e-13 litre^2 10^-6 mole^-1 second^-1, kb = 1e-12 litre second^-1
   Surprisingly, no direct info on rates from neurogranin at this time. These rates are based on GAP-43 binding studies. As GAP-43 and neurogranin share near identity in the CaM/PKC binding regions, and also similarity in phosph and dephosph rates, I am borrowing GAP-43 kinetic info. See Alexander et al JBC 262:13 6108-6113 1987
8. CaM_slash_dephosph_minus_neurogranin: CaM_slash_neurogranin_star_ [geometry] <=> CaM_slash_neurogranin [geometry]
   rate = kf * CaM_slash_neurogranin_star_ - kb * CaM_slash_neurogranin
   with kf = 5e-15 litre second^-1, kb = 0 litre second^-1
   This is put in to keep the basal levels of neurogranin* experimentally reasonable. From various papers, specially Ramakers et al JBC 270:23 1995 13892-13898, it looks like the basal level of phosph is between 20 and 40%. I est around 25 % The kf of 0.005 gives around this level at basal PKC activity levels of 0.1 uM active PKC.
9. PP1_slash_Inact_minus_PP1: PP1_slash_I1_star_ [geometry] + PP1_minus_active [geometry] <=> PP1_slash_PP1_minus_I1_star_ [geometry]
   rate = kf * PP1_slash_I1_star_ * PP1_minus_active - kb * PP1_slash_PP1_minus_I1_star_
   with kf = 4.9998e-10 litre^2 10^-6 mole^-1 second^-1, kb = 1e-13 litre second^-1
   K inhib = 1nM from Cohen Ann Rev Bioch 1989, 4 nM from Foukes et al Assume 2 nM. kf /kb = 8.333e-4
10. PP1_slash_dissoc_minus_PP1_minus_I1: PP1_slash_PP1_minus_I1 [geometry] <=> PP1_minus_active [geometry] + PP1_slash_I1 [geometry]
   rate = kf * PP1_slash_PP1_minus_I1 - kb * PP1_minus_active * PP1_slash_I1
   with kf = 1e-12 litre second^-1, kb = 0 litre^2 10^-6 mole^-1 second^-1
   Let us assume that the equil in this case is very far over to the right. This is probably safe.
11. PP2B_slash_Ca_minus_bind_minus_CaNAB_minus_Ca2: 2 Ca [geometry] + PP2B_slash_CaNAB_minus_Ca2 [geometry] <=> CaNAB_minus_Ca4 [geometry]
   rate = kf * Ca^2 * PP2B_slash_CaNAB_minus_Ca2 - kb * CaNAB_minus_Ca4
   with kf = 3.6e-12 litre^3 10^-6 mole^-2 second^-1, kb = 1e-12 litre second^-1
   This process is probably much more complicated and involves CaM. However, as I can\'t find detailed info I am bundling this into a single step. Based on Steemer and Klee pg 6863, the Kact is 0.5 uM. kf/kb = 1/(0.5 * 6e5)^2 = 1.11e-11
12. PP2B_slash_Ca_minus_bind_minus_CaNAB: PP2B_slash_CaNAB [geometry] + 2 Ca [geometry] <=> PP2B_slash_CaNAB_minus_Ca2 [geometry]
   rate = kf * PP2B_slash_CaNAB * Ca^2 - kb * PP2B_slash_CaNAB_minus_Ca2
   with kf = 1.0008e-08 litre^3 10^-6 mole^-2 second^-1, kb = 1e-12 litre second^-1
   going on the experience with CaM, we put the fast (high affinity) sites first. We only know (Stemmer and Klee) that the affinity is < 70 nM. Assuming 10 nM at first, we get kf = 2.78e-8, kb = 1. Try 20 nM. kf = 7e-9, kb = 1
13. PP2B_slash_CaM_minus_Ca2_minus_bind_minus_CaNAB: CaNAB_minus_Ca4 [geometry] + CaM_minus_TR2_minus_Ca2 [geometry] <=> PP2B_slash_CaMCa2_minus_CANAB [geometry]
   rate = kf * CaNAB_minus_Ca4 * CaM_minus_TR2_minus_Ca2 - kb * PP2B_slash_CaMCa2_minus_CANAB
   with kf = 2.4e-13 litre^2 10^-6 mole^-1 second^-1, kb = 1e-12 litre second^-1
   Disabled. See notes for PP2B7.g
14. PP2B_slash_CaMCa3_minus_bind_minus_CaNAB: CaM_minus_Ca3 [geometry] + CaNAB_minus_Ca4 [geometry] <=> PP2B_slash_CaMCa3_minus_CaNAB [geometry]
   rate = kf * CaM_minus_Ca3 * CaNAB_minus_Ca4 - kb * PP2B_slash_CaMCa3_minus_CaNAB
   with kf = 2.238e-12 litre^2 10^-6 mole^-1 second^-1, kb = 1e-12 litre second^-1
15. PP2B_slash_CaMCa4_minus_bind_minus_CaNAB: CaM_minus_Ca4 [geometry] + CaNAB_minus_Ca4 [geometry] <=> PP2B_slash_CaMCa4_minus_CaNAB [geometry]
   rate = kf * CaM_minus_Ca4 * CaNAB_minus_Ca4 - kb * PP2B_slash_CaMCa4_minus_CaNAB
   with kf = 6e-10 litre^2 10^-6 mole^-1 second^-1, kb = 1e-12 litre second^-1
16. PKC_minus_active_slash_PKC_minus_phosph_minus_neurogranin_1: CaM_slash_neurogranin [geometry] + PKC_minus_active [geometry] <=> PKC_minus_active_slash_PKC_minus_phosph_minus_neurogranin_slash_PKC_minus_phosph_minus_neurogranin_cplx [geometry]
   rate = k1 * CaM_slash_neurogranin * PKC_minus_active - k2 * PKC_minus_active_slash_PKC_minus_phosph_minus_neurogranin_slash_PKC_minus_phosph_minus_neurogranin_cplx
   with k1 = 1.02e-13 litre^2 10^-6 mole^-1 second^-1, k2 = 2.34e-12 litre second^-1
   Rates from Huang et al ABB 305:2 570-580 1993
17. PKC_minus_active_slash_PKC_minus_phosph_minus_neurogranin_2: PKC_minus_active_slash_PKC_minus_phosph_minus_neurogranin_slash_PKC_minus_phosph_minus_neurogranin_cplx [geometry] => CaM_slash_neurogranin_star_ [geometry] + PKC_minus_active [geometry]
   rate = k3 * PKC_minus_active_slash_PKC_minus_phosph_minus_neurogranin_slash_PKC_minus_phosph_minus_neurogranin_cplx
   with k3 = 5.8e-13 litre second^-1
18. PKC_minus_active_slash_PKC_minus_phosph_minus_ng_minus_CaM_1: CaM_slash_neurogranin_minus_CaM [geometry] + PKC_minus_active [geometry] <=> PKC_minus_active_slash_PKC_minus_phosph_minus_ng_minus_CaM_slash_PKC_minus_phosph_minus_ng_minus_CaM_cplx [geometry]
   rate = k1 * CaM_slash_neurogranin_minus_CaM * PKC_minus_active - k2 * PKC_minus_active_slash_PKC_minus_phosph_minus_ng_minus_CaM_slash_PKC_minus_phosph_minus_ng_minus_CaM_cplx
   with k1 = 6.12e-14 litre^2 10^-6 mole^-1 second^-1, k2 = 1.4e-12 litre second^-1
   Rates are 60% those of PKC-phosph-neurogranin. See Huang et al ABB 305:2 570-580 1993
19. PKC_minus_active_slash_PKC_minus_phosph_minus_ng_minus_CaM_2: PKC_minus_active_slash_PKC_minus_phosph_minus_ng_minus_CaM_slash_PKC_minus_phosph_minus_ng_minus_CaM_cplx [geometry] => CaM_slash_CaM [geometry] + CaM_slash_neurogranin_star_ [geometry] + PKC_minus_active [geometry]
   rate = k3 * PKC_minus_active_slash_PKC_minus_phosph_minus_ng_minus_CaM_slash_PKC_minus_phosph_minus_ng_minus_CaM_cplx
   with k3 = 3.5e-13 litre second^-1
20. PKA_minus_active_slash_PKA_minus_phosph_minus_I1_1: PP1_slash_I1 [geometry] + PKA_minus_active [geometry] <=> PKA_minus_active_slash_PKA_minus_phosph_minus_I1_slash_PKA_minus_phosph_minus_I1_cplx [geometry]
   rate = k1 * PP1_slash_I1 * PKA_minus_active - k2 * PKA_minus_active_slash_PKA_minus_phosph_minus_I1_slash_PKA_minus_phosph_minus_I1_cplx
   with k1 = 6e-12 litre^2 10^-6 mole^-1 second^-1, k2 = 3.6e-11 litre second^-1
   #s from Bramson et al CRC crit rev Biochem 15:2 93-124. They have a huge list of peptide substrates and I have chosen high-ish rates. These consts give too much PKA activity, so lower Vmax 1/3. Now, k1 = 3e-5, k2 = 36, k3 = 9 (still pretty fast). Also lower Km 1/3 so k1 = 1e-5 Cohen et al FEBS Lett 76:182-86 1977 say rate =30% PKA act on phosphokinase beta.
21. PKA_minus_active_slash_PKA_minus_phosph_minus_I1_2: PKA_minus_active_slash_PKA_minus_phosph_minus_I1_slash_PKA_minus_phosph_minus_I1_cplx [geometry] => PP1_slash_I1_star_ [geometry] + PKA_minus_active [geometry]
   rate = k3 * PKA_minus_active_slash_PKA_minus_phosph_minus_I1_slash_PKA_minus_phosph_minus_I1_cplx
   with k3 = 9e-12 litre second^-1
22. CaMKII_slash_tot_CaM_CaMKII_slash_CaM_act_305_1: CaMKII_slash_CaMKII_minus_thr286 [geometry] + CaMKII_slash_tot_CaM_CaMKII [geometry] <=> CaMKII_slash_tot_CaM_CaMKII_slash_CaM_act_305_slash_CaM_act_305_cplx [geometry]
   rate = k1 * CaMKII_slash_CaMKII_minus_thr286 * CaMKII_slash_tot_CaM_CaMKII - k2 * CaMKII_slash_tot_CaM_CaMKII_slash_CaM_act_305_slash_CaM_act_305_cplx
   with k1 = 2.64084e-13 litre^2 10^-6 mole^-1 second^-1, k2 = 2.4e-11 litre second^-1
   Rates from autocamtide phosphorylation, from Hanson and Schulman JBC 267:24 17216-17224 1992. Jan 1 1998: Speed up 12x to match fig 5.
23. CaMKII_slash_tot_CaM_CaMKII_slash_CaM_act_305_2: CaMKII_slash_tot_CaM_CaMKII_slash_CaM_act_305_slash_CaM_act_305_cplx [geometry] => CaMKII_slash_CaMKII_star__star__star_ [geometry] + CaMKII_slash_tot_CaM_CaMKII [geometry]
   rate = k3 * CaMKII_slash_tot_CaM_CaMKII_slash_CaM_act_305_slash_CaM_act_305_cplx
   with k3 = 6e-12 litre second^-1
24. CaMKII_slash_tot_CaM_CaMKII_slash_CaM_act_286_1: CaMKII_slash_CaMKII_minus_CaM [geometry] + CaMKII_slash_tot_CaM_CaMKII [geometry] <=> CaMKII_slash_tot_CaM_CaMKII_slash_CaM_act_286_slash_CaM_act_286_cplx [geometry]
   rate = k1 * CaMKII_slash_CaMKII_minus_CaM * CaMKII_slash_tot_CaM_CaMKII - k2 * CaMKII_slash_tot_CaM_CaMKII_slash_CaM_act_286_slash_CaM_act_286_cplx
   with k1 = 2.20068e-14 litre^2 10^-6 mole^-1 second^-1, k2 = 2e-12 litre second^-1
25. CaMKII_slash_tot_CaM_CaMKII_slash_CaM_act_286_2: CaMKII_slash_tot_CaM_CaMKII_slash_CaM_act_286_slash_CaM_act_286_cplx [geometry] => CaMKII_slash_CaMKII_minus_thr286_star__minus_CaM [geometry] + CaMKII_slash_tot_CaM_CaMKII [geometry]
   rate = k3 * CaMKII_slash_tot_CaM_CaMKII_slash_CaM_act_286_slash_CaM_act_286_cplx
   with k3 = 5e-13 litre second^-1
26. CaMKII_slash_tot_autonomous_CaMKII_slash_auton_305_1: CaMKII_slash_CaMKII_minus_thr286 [geometry] + CaMKII_slash_tot_autonomous_CaMKII [geometry] <=> CaMKII_slash_tot_autonomous_CaMKII_slash_auton_305_slash_auton_305_cplx [geometry]
   rate = k1 * CaMKII_slash_CaMKII_minus_thr286 * CaMKII_slash_tot_autonomous_CaMKII - k2 * CaMKII_slash_tot_autonomous_CaMKII_slash_auton_305_slash_auton_305_cplx
   with k1 = 1.71426e-13 litre^2 10^-6 mole^-1 second^-1, k2 = 2.4e-11 litre second^-1
   See Hanson and Schulman again, for afterburst rates of phosph.
27. CaMKII_slash_tot_autonomous_CaMKII_slash_auton_305_2: CaMKII_slash_tot_autonomous_CaMKII_slash_auton_305_slash_auton_305_cplx [geometry] => CaMKII_slash_CaMKII_star__star__star_ [geometry] + CaMKII_slash_tot_autonomous_CaMKII [geometry]
   rate = k3 * CaMKII_slash_tot_autonomous_CaMKII_slash_auton_305_slash_auton_305_cplx
   with k3 = 6e-12 litre second^-1
28. CaMKII_slash_tot_autonomous_CaMKII_slash_auton_286_1: CaMKII_slash_CaMKII_minus_CaM [geometry] + CaMKII_slash_tot_autonomous_CaMKII [geometry] <=> CaMKII_slash_tot_autonomous_CaMKII_slash_auton_286_slash_auton_286_cplx [geometry]
   rate = k1 * CaMKII_slash_CaMKII_minus_CaM * CaMKII_slash_tot_autonomous_CaMKII - k2 * CaMKII_slash_tot_autonomous_CaMKII_slash_auton_286_slash_auton_286_cplx
   with k1 = 1.4286e-14 litre^2 10^-6 mole^-1 second^-1, k2 = 2e-12 litre second^-1
29. CaMKII_slash_tot_autonomous_CaMKII_slash_auton_286_2: CaMKII_slash_tot_autonomous_CaMKII_slash_auton_286_slash_auton_286_cplx [geometry] => CaMKII_slash_CaMKII_minus_thr286_star__minus_CaM [geometry] + CaMKII_slash_tot_autonomous_CaMKII [geometry]
   rate = k3 * CaMKII_slash_tot_autonomous_CaMKII_slash_auton_286_slash_auton_286_cplx
   with k3 = 5e-13 litre second^-1
30. PP1_minus_active_slash_Deph_minus_thr286_1: CaMKII_slash_CaMKII_minus_thr286_star__minus_CaM [geometry] + PP1_minus_active [geometry] <=> PP1_minus_active_slash_Deph_minus_thr286_slash_Deph_minus_thr286_cplx [geometry]
   rate = k1 * CaMKII_slash_CaMKII_minus_thr286_star__minus_CaM * PP1_minus_active - k2 * PP1_minus_active_slash_Deph_minus_thr286_slash_Deph_minus_thr286_cplx
   with k1 = 3.432e-13 litre^2 10^-6 mole^-1 second^-1, k2 = 1.4e-12 litre second^-1
   The rates are from Stralfors et al Eur J Biochem 149 295-303 giving Vmax = 5.7 umol/min giving k3 = 3.5/sec and k2 = 14. Foulkes et al Eur J Biochem 132 309-313 1983 give Km = 5.1 uM so k1 becomes 5.72e-6 Simonelli 1984 (Grad Thesis, CUNY) showed that other substrates are about 1/10 rate of phosphorylase a, so we reduce k1,k2,k3 by 10 to 5.72e-7, 1.4, 0.35
31. PP1_minus_active_slash_Deph_minus_thr286_2: PP1_minus_active_slash_Deph_minus_thr286_slash_Deph_minus_thr286_cplx [geometry] => CaMKII_slash_CaMKII_minus_CaM [geometry] + PP1_minus_active [geometry]
   rate = k3 * PP1_minus_active_slash_Deph_minus_thr286_slash_Deph_minus_thr286_cplx
   with k3 = 3.5e-13 litre second^-1
32. PP1_minus_active_slash_Deph_minus_thr305_1: CaMKII_slash_CaMKII_star__star__star_ [geometry] + PP1_minus_active [geometry] <=> PP1_minus_active_slash_Deph_minus_thr305_slash_Deph_minus_thr305_cplx [geometry]
   rate = k1 * CaMKII_slash_CaMKII_star__star__star_ * PP1_minus_active - k2 * PP1_minus_active_slash_Deph_minus_thr305_slash_Deph_minus_thr305_cplx
   with k1 = 3.432e-13 litre^2 10^-6 mole^-1 second^-1, k2 = 1.4e-12 litre second^-1
33. PP1_minus_active_slash_Deph_minus_thr305_2: PP1_minus_active_slash_Deph_minus_thr305_slash_Deph_minus_thr305_cplx [geometry] => CaMKII_slash_CaMKII_minus_thr286 [geometry] + PP1_minus_active [geometry]
   rate = k3 * PP1_minus_active_slash_Deph_minus_thr305_slash_Deph_minus_thr305_cplx
   with k3 = 3.5e-13 litre second^-1
34. PP1_minus_active_slash_Deph_minus_thr306_1: CaMKII_slash_CaMK_minus_thr306 [geometry] + PP1_minus_active [geometry] <=> PP1_minus_active_slash_Deph_minus_thr306_slash_Deph_minus_thr306_cplx [geometry]
   rate = k1 * CaMKII_slash_CaMK_minus_thr306 * PP1_minus_active - k2 * PP1_minus_active_slash_Deph_minus_thr306_slash_Deph_minus_thr306_cplx
   with k1 = 3.432e-13 litre^2 10^-6 mole^-1 second^-1, k2 = 1.4e-12 litre second^-1
   See Cohen et al
35. PP1_minus_active_slash_Deph_minus_thr306_2: PP1_minus_active_slash_Deph_minus_thr306_slash_Deph_minus_thr306_cplx [geometry] => CaMKII_slash_CaMKII [geometry] + PP1_minus_active [geometry]
   rate = k3 * PP1_minus_active_slash_Deph_minus_thr306_slash_Deph_minus_thr306_cplx
   with k3 = 3.5e-13 litre second^-1
36. PP1_minus_active_slash_Deph_minus_thr286c_1: CaMKII_slash_CaMKII_star__star__star_ [geometry] + PP1_minus_active [geometry] <=> PP1_minus_active_slash_Deph_minus_thr286c_slash_Deph_minus_thr286c_cplx [geometry]
   rate = k1 * CaMKII_slash_CaMKII_star__star__star_ * PP1_minus_active - k2 * PP1_minus_active_slash_Deph_minus_thr286c_slash_Deph_minus_thr286c_cplx
   with k1 = 3.432e-13 litre^2 10^-6 mole^-1 second^-1, k2 = 1.4e-12 litre second^-1
37. PP1_minus_active_slash_Deph_minus_thr286c_2: PP1_minus_active_slash_Deph_minus_thr286c_slash_Deph_minus_thr286c_cplx [geometry] => CaMKII_slash_CaMK_minus_thr306 [geometry] + PP1_minus_active [geometry]
   rate = k3 * PP1_minus_active_slash_Deph_minus_thr286c_slash_Deph_minus_thr286c_cplx
   with k3 = 3.5e-13 litre second^-1
38. PP1_minus_active_slash_Deph_thr286b_1: CaMKII_slash_CaMKII_minus_thr286 [geometry] + PP1_minus_active [geometry] <=> PP1_minus_active_slash_Deph_thr286b_slash_Deph_thr286b_cplx [geometry]
   rate = k1 * CaMKII_slash_CaMKII_minus_thr286 * PP1_minus_active - k2 * PP1_minus_active_slash_Deph_thr286b_slash_Deph_thr286b_cplx
   with k1 = 3.432e-13 litre^2 10^-6 mole^-1 second^-1, k2 = 1.4e-12 litre second^-1
39. PP1_minus_active_slash_Deph_thr286b_2: PP1_minus_active_slash_Deph_thr286b_slash_Deph_thr286b_cplx [geometry] => CaMKII_slash_CaMKII [geometry] + PP1_minus_active [geometry]
   rate = k3 * PP1_minus_active_slash_Deph_thr286b_slash_Deph_thr286b_cplx
   with k3 = 3.5e-13 litre second^-1
40. CaM_po_Ca_pc_n_minus_CaNAB_slash_dephosph_neurogranin_1: CaM_slash_neurogranin_star_ [geometry] + CaM_po_Ca_pc_n_minus_CaNAB [geometry] <=> CaM_po_Ca_pc_n_minus_CaNAB_slash_dephosph_neurogranin_slash_dephosph_neurogranin_cplx [geometry]
   rate = k1 * CaM_slash_neurogranin_star_ * CaM_po_Ca_pc_n_minus_CaNAB - k2 * CaM_po_Ca_pc_n_minus_CaNAB_slash_dephosph_neurogranin_slash_dephosph_neurogranin_cplx
   with k1 = 3.336e-13 litre^2 10^-6 mole^-1 second^-1, k2 = 2.67e-12 litre second^-1
   From Seki et al ABB 316(2):673-679
41. CaM_po_Ca_pc_n_minus_CaNAB_slash_dephosph_neurogranin_2: CaM_po_Ca_pc_n_minus_CaNAB_slash_dephosph_neurogranin_slash_dephosph_neurogranin_cplx [geometry] => CaM_slash_neurogranin [geometry] + CaM_po_Ca_pc_n_minus_CaNAB [geometry]
   rate = k3 * CaM_po_Ca_pc_n_minus_CaNAB_slash_dephosph_neurogranin_slash_dephosph_neurogranin_cplx
   with k3 = 6.7e-13 litre second^-1
42. CaM_po_Ca_pc_n_minus_CaNAB_slash_dephosph_inhib1_1: PP1_slash_I1_star_ [geometry] + CaM_po_Ca_pc_n_minus_CaNAB [geometry] <=> CaM_po_Ca_pc_n_minus_CaNAB_slash_dephosph_inhib1_slash_dephosph_inhib1_cplx [geometry]
   rate = k1 * PP1_slash_I1_star_ * CaM_po_Ca_pc_n_minus_CaNAB - k2 * CaM_po_Ca_pc_n_minus_CaNAB_slash_dephosph_inhib1_slash_dephosph_inhib1_cplx
   with k1 = 3.42e-13 litre^2 10^-6 mole^-1 second^-1, k2 = 1.36e-12 litre second^-1
43. CaM_po_Ca_pc_n_minus_CaNAB_slash_dephosph_inhib1_2: CaM_po_Ca_pc_n_minus_CaNAB_slash_dephosph_inhib1_slash_dephosph_inhib1_cplx [geometry] => PP1_slash_I1 [geometry] + CaM_po_Ca_pc_n_minus_CaNAB [geometry]
   rate = k3 * CaM_po_Ca_pc_n_minus_CaNAB_slash_dephosph_inhib1_slash_dephosph_inhib1_cplx
   with k3 = 3.4e-13 litre second^-1
44. CaM_po_Ca_pc_n_minus_CaNAB_slash_dephosph_minus_PP1_minus_I_star__1: PP1_slash_PP1_minus_I1_star_ [geometry] + CaM_po_Ca_pc_n_minus_CaNAB [geometry] <=> CaM_po_Ca_pc_n_minus_CaNAB_slash_dephosph_minus_PP1_minus_I_star__slash_dephosph_minus_PP1_minus_I_star__cplx [geometry]
   rate = k1 * PP1_slash_PP1_minus_I1_star_ * CaM_po_Ca_pc_n_minus_CaNAB - k2 * CaM_po_Ca_pc_n_minus_CaNAB_slash_dephosph_minus_PP1_minus_I_star__slash_dephosph_minus_PP1_minus_I_star__cplx
   with k1 = 3.42e-13 litre^2 10^-6 mole^-1 second^-1, k2 = 1.36e-12 litre second^-1
45. CaM_po_Ca_pc_n_minus_CaNAB_slash_dephosph_minus_PP1_minus_I_star__2: CaM_po_Ca_pc_n_minus_CaNAB_slash_dephosph_minus_PP1_minus_I_star__slash_dephosph_minus_PP1_minus_I_star__cplx [geometry] => PP1_slash_PP1_minus_I1 [geometry] + CaM_po_Ca_pc_n_minus_CaNAB [geometry]
   rate = k3 * CaM_po_Ca_pc_n_minus_CaNAB_slash_dephosph_minus_PP1_minus_I_star__slash_dephosph_minus_PP1_minus_I_star__cplx
   with k3 = 3.4e-13 litre second^-1
46. PP2A_slash_PP2A_minus_dephosph_minus_I1_1: PP1_slash_I1_star_ [geometry] + PP2A [geometry] <=> PP2A_slash_PP2A_minus_dephosph_minus_I1_slash_PP2A_minus_dephosph_minus_I1_cplx [geometry]
   rate = k1 * PP1_slash_I1_star_ * PP2A - k2 * PP2A_slash_PP2A_minus_dephosph_minus_I1_slash_PP2A_minus_dephosph_minus_I1_cplx
   with k1 = 3.96e-12 litre^2 10^-6 mole^-1 second^-1, k2 = 2.5e-11 litre second^-1
   PP2A does most of the dephosph of I1 at basal Ca levels. See the review by Cohen in Ann Rev Biochem 1989. For now, lets halve Km. k1 was 3.3e-6, now 6.6e-6
47. PP2A_slash_PP2A_minus_dephosph_minus_I1_2: PP2A_slash_PP2A_minus_dephosph_minus_I1_slash_PP2A_minus_dephosph_minus_I1_cplx [geometry] => PP1_slash_I1 [geometry] + PP2A [geometry]
   rate = k3 * PP2A_slash_PP2A_minus_dephosph_minus_I1_slash_PP2A_minus_dephosph_minus_I1_cplx
   with k3 = 6e-12 litre second^-1
48. PP2A_slash_PP2A_minus_dephosph_minus_PP1_minus_I_star__1: PP1_slash_PP1_minus_I1_star_ [geometry] + PP2A [geometry] <=> PP2A_slash_PP2A_minus_dephosph_minus_PP1_minus_I_star__slash_PP2A_minus_dephosph_minus_PP1_minus_I_star__cplx [geometry]
   rate = k1 * PP1_slash_PP1_minus_I1_star_ * PP2A - k2 * PP2A_slash_PP2A_minus_dephosph_minus_PP1_minus_I_star__slash_PP2A_minus_dephosph_minus_PP1_minus_I_star__cplx
   with k1 = 3.96e-12 litre^2 10^-6 mole^-1 second^-1, k2 = 2.5e-11 litre second^-1
   k1 changed from 3.3e-6 to 6.6e-6
49. PP2A_slash_PP2A_minus_dephosph_minus_PP1_minus_I_star__2: PP2A_slash_PP2A_minus_dephosph_minus_PP1_minus_I_star__slash_PP2A_minus_dephosph_minus_PP1_minus_I_star__cplx [geometry] => PP1_slash_PP1_minus_I1 [geometry] + PP2A [geometry]
   rate = k3 * PP2A_slash_PP2A_minus_dephosph_minus_PP1_minus_I_star__slash_PP2A_minus_dephosph_minus_PP1_minus_I_star__cplx
   with k3 = 6e-12 litre second^-1
50. CaNAB_minus_Ca4_slash_dephosph_inhib1_noCaM_1: PP1_slash_I1_star_ [geometry] + CaNAB_minus_Ca4 [geometry] <=> CaNAB_minus_Ca4_slash_dephosph_inhib1_noCaM_slash_dephosph_inhib1_noCaM_cplx [geometry]
   rate = k1 * PP1_slash_I1_star_ * CaNAB_minus_Ca4 - k2 * CaNAB_minus_Ca4_slash_dephosph_inhib1_noCaM_slash_dephosph_inhib1_noCaM_cplx
   with k1 = 3.42e-14 litre^2 10^-6 mole^-1 second^-1, k2 = 1.36e-13 litre second^-1
   The rates here are so slow I do not know if we should even bother with this enz reacn. These numbers are from Liu and Storm. Other refs suggest that the Km stays the same but the Vmax goes to 10% of the CaM stim levels. Prev: k1=2.2e-9, k2 = 0.0052, k3 = 0.0013 New : k1=5.7e-8, k2=.136, k3=.034
51. CaNAB_minus_Ca4_slash_dephosph_inhib1_noCaM_2: CaNAB_minus_Ca4_slash_dephosph_inhib1_noCaM_slash_dephosph_inhib1_noCaM_cplx [geometry] => PP1_slash_I1 [geometry] + CaNAB_minus_Ca4 [geometry]
   rate = k3 * CaNAB_minus_Ca4_slash_dephosph_inhib1_noCaM_slash_dephosph_inhib1_noCaM_cplx
   with k3 = 3.4e-14 litre second^-1

Rules and equations
- CaMKII_slash_tot_CaM_CaMKII = CaMKII_slash_CaMKII_minus_CaM + CaMKII_slash_CaMKII_minus_thr286_star__minus_CaM
- CaMKII_slash_tot_autonomous_CaMKII = CaMKII_slash_CaMKII_minus_thr286 + CaMKII_slash_CaMKII_star__star__star_
- CaM_po_Ca_pc_n_minus_CaNAB = PP2B_slash_CaMCa4_minus_CaNAB + PP2B_slash_CaMCa3_minus_CaNAB + PP2B_slash_CaMCa2_minus_CANAB